Organism: Homo sapiens

Regulation collected from pathway and interaction resources:
1. CUL1+RBX1+SKP1 complex inhibits [this gene product] [SIGNOR; PMID 31678254]
2. hsa-miR-145 targets the mRNA of [this gene product] [miRecords; PMID 19915607]
3. Binding partners, no direction known: CAVIN1 [HINT, HuRI, IntAct; PMID 33961781, 32296183]; HOMER3 [HINT, HuRI, IntAct; PMID 33961781, 32296183]; PLEKHF2 [HuRI, IntAct; PMID 25416956, 32296183]; PMF1 [HuRI, IntAct; PMID 32296183]; PSMC3 [HINT, HuRI, IntAct; PMID 33961781, 32296183]; SDCBP2 [HuRI, IntAct; PMID 25416956, 32296183]; SKP1 [HINT, HuRI, IntAct; PMID 20596027, 22632967, 33961781, 25416956, 32296183, 32814053]; STX1B [HINT, HuRI, IntAct; PMID 38225382, 32296183]; TRAF2 [HINT, HPRD, HuRI, IntAct, SPIKE; PMID 33961781, 16189514, 32296183, 16713569]; TRAF5 [HINT, HuRI, IntAct; PMID 33961781, 32296183]

Intercellular roles and location: intracellular

Target: FBXO28
Identifier: Q9NVF7
Protein name: F-box only protein 28